Pathway figure: A Model Positioning EDS1, PAD4, and NDR1 in Relation to LSD1 in Plant Defenses.As shown in the model, RCD in lsd1 mutants is initiated in tissues adjacent to pathogen infection foci
Paper: The Disease Resistance Signaling Components EDS1 and PAD4 Are Essential Regulators of the Cell Death Pathway Controlled by LSD1 in Arabidopsis. Christine Rustérucci, et al. Plant Cell. 2001 Oct;13(10):2211-2224. PMC139154, F6

Caption: A Model Positioning EDS1, PAD4, and NDR1 in Relation to LSD1 in Plant Defenses.As shown in the model, RCD in lsd1 mutants is initiated in tissues adjacent to pathogen infection foci. The roles of EDS1, PAD4, and NDR1 in lsd1 RCD are separable from events controlling the plant HR and its accompanying oxidative burst (ROI) that are elicited upon avirulent pathogen recognition. EDS1, but not PAD4, functions upstream of localized HR and ROI production in resistance conditioned by TIR-NB-LRR–type R genes. In contrast, resistance conditioned by CC-NB-LRR–type R genes operates independently of EDS1 or PAD4 but requires NDR1. Irrespective of the different requirements for EDS1 and PAD4 at initial infection foci, both components are essential for signal relay leading to RCD in lsd1. Because EDS1 and PAD4 are also necessary for lsd1 RCD in response to the artificial provision of ROI or an active SA analog, we propose that EDS1 and PAD4 regulate a ROI/SA-dependent defense signal amplification loop. Flux through this loop is modulated by LSD1. NDR1 also is required for maximal lesion development in lsd1 plants in response to pathogens. The data suggest that NDR1 acts more proximally by regulating ROI balance and transduction of ROI-dependent signals at infection sites (see Discussion for more details).
